Pathway figure: The role of inflammasomes in lupus nephritis
Paper: Roles of Inflammasomes in Inflammatory Kidney Diseases. Jinjin Fan, et al. Mediators Inflamm. 2019;2019:2923072. PMC6679869, Figure 1
Candidate Homo sapiens genes, from OCR of the figure and alias matching: IFNR, TLR4, TLR8, NEK7, AIM2, IFI16

Caption: Schematic illustration of the role of inflammasomes in lupus nephritis. ATP released from dead cells activates P2X7 on the cell membrane, inducing the K+ efflux and NLRP3 inflammasome assembly. The assembly of NLRP3 inflammasomes and maturation of caspase-1 caused the cleavage of pro-IL-18 and pro-IL-1β, as well as the release of the N-terminal gasdermin D to induce pyroptosis. The neutrophil extracellular trap releases a large amount of dsDNA and other cellular components and induces the formation of a dsDNA-containing immune complex, which promotes the activation of NLRP3 inflammasomes via TLRs. The endogenous RNA-containing complex can also activate NLRP3 inflammasomes through the endosome-located TLR7/8 signaling pathway. AIM2 and another IFI family member IFI16 can sense/recognize dsDNA, leading to the activation of caspase-1 and maturation of IL-18 and IL-1β. The signature cytokine of lupus, IFN-α, binds to IFN receptors on the cell surface, which regulate the expression and maximum activity of AIM2 inflammasomes. Released IL-1β, IL-18, and other inflammatory mediators resulted in endothelial leakage, immune cell infiltration, and finally tissue inflammation and functional deterioration of the kidney.
